Reaction: H2O2 (MNXM732620) + cyclo[(Z)-alpha,beta-didehydrophenylalanyl-L-leucyl] (MNXM97232) = O2 (MNXM735438) + cyclo(L-phenylalanyl-L-leucyl) (MNXM97107)
Mass and charge balanced.

The same reaction in each source database:
- KEGG: Cyclo(L-leucyl-L-phenylalanyl) + Oxygen <=> Cyclo[(Z)-alpha,beta-didehydrophenylalanyl-L-leucyl] + Hydrogen peroxide
- MetaCyc: cyclo(L-leucyl-L-phenylalanyl) + dioxygen => cyclo[(Z)-alpha,beta-didehydrophenylalanyl-L-leucyl] + hydrogen peroxide
- Rhea: cyclo(L-phenylalanyl-L-leucyl) + O2 = cyclo[(Z)-alpha,beta-didehydrophenylalanyl-L-leucyl] + H2O2
- ModelSEED: O2 + Cyclo(L-leucyl-L-phenylalanyl) = H2O2 + Cyclo[(Z)-alpha,beta-didehydrophenylalanyl-L-leucyl]
- ModelSEED: O2 + Cyclo(L-leucyl-L-phenylalanyl) = H2O2 + cyclo[(Z)-alpha,beta-didehydrophenylalanyl-L-leucyl]

Names: cyclo(L-leucyl-L-phenylalanyl):oxygen oxidoreductase; albonoursin synthase
EC numbers: 1.3.3.13 (albonoursin synthase)
Source identifiers: KEGG R10327, MetaCyc RXN-14308, Rhea 35535, ModelSEED rxn40159, ModelSEED rxn42134
MetaNetX MNXR113683
